Reaction: gamma-carotene (MNXM1048) = Deoxymyxol (MNXM5902)
Not balanced or not checked.
Compounds:
- gamma-carotene (MNXM1048; chebi:27740), C40H56, charge 0, SMILES CC(C)=CCC/C(C)=C/C=C/C(C)=C/C=C/C(C)=C/C=C/C=C(C)/C=C/C=C(C)/C=C/C1=C(C)CCCC1(C)C
- Deoxymyxol (MNXM5902; chebi:80188), C40H56O2, charge 0, SMILES CC1=C(/C=C/C(C)=C/C=C/C(C)=C/C=C/C=C(C)/C=C/C=C(C)/C=C/C=C(C)/C=C/[C@H](O)C(C)(C)O)C(C)(C)CCC1

The same reaction in each source database:
- KEGG: gamma-Carotene <=> Deoxymyxol
- ModelSEED: gamma-Carotene = Deoxymyxol

Names: R07552

Source identifiers: KEGG R07552, ModelSEED rxn07383
MetaNetX MNXR111173
